Organism: Rhodospirillales
Source: RegPrecise 3
Regulator type: Transcription factor
Regulation mode: repressor
Genomes: Gluconacetobacter diazotrophicus PAl 5 (2 genes); Azospirillum sp. B510 (2 genes); Rhodospirillum rubrum ATCC 11170 (2 genes); Magnetospirillum magnetotacticum MS-1 (2 genes); Gluconobacter oxydans 621H (2 genes); Magnetospirillum magneticum AMB-1 (1 genes); Granulibacter bethesdensis CGDNIH1 (2 genes); Rhodospirillum centenum SW (2 genes); Acetobacter pasteurianus IFO 3283-01 (2 genes)
Most common sites: TTGGCACTCGTCGCCGGAGAGTGCTAA, CTGGCACTCTCGTGCGGAGAGTGCCAA, CTGGCACTCGCCGGGCGGGAGTGCTAA, TTAGCACTCGCCGGGTGGGAGTGCTAA, TTGGCACTCTCCATGTGAGAGTGCCAA, CTGGCACTCCCCGCATGGGAGTGCTAA

Regulated gene orthologs, most conserved first:
- groL (Heat shock protein 60 family chaperone GroEL): 9 of 9 genomes (Gdia_0271, AZL_003460, Rru_A0587, Magn03009933, GOX1902, amb0203, GbCGDNIH1_2180, RC1_2595, APA01_17870)
- groS (Heat shock protein 60 family co-chaperone GroES): 8 of 9 genomes (Gdia_0272, AZL_003450, Rru_A0586, Magn03009934, GOX1901, GbCGDNIH1_2181, RC1_2594, APA01_17860)

Regulog: HrcA - Rhodospirillales
Biological process: Heat shock response
Effector: Heat shock
Regulator family: HrcA
